MNXR163661: reaction in the MetaNetX namespace

Reaction: (-)-deoxypodophyllotoxin = podophyllotoxin
Not balanced or not checked.
Compounds:
- (-)-deoxypodophyllotoxin (MNXM11338; chebi:4429), C22H22O7, charge 0, SMILES COC1=CC([C@@H]2C3=CC4=C(C=C3C[C@H]3COC(=O)[C@@H]32)OCO4)=CC(OC)=C1OC
- podophyllotoxin (MNXM12703; chebi:50305), C22H22O8, charge 0, SMILES COC1=CC([C@@H]2C3=C(C=C4OCOC4=C3)[C@H](O)[C@H]3COC(=O)[C@H]23)=CC(OC)=C1OC

The same reaction in each source database:
- KEGG R12127: Deoxypodophyllotoxin <=> Podophyllotoxin
